AMP biosynthesis via salvage pathway in Streptomyces clavuligerus

Class: Purine metabolism

Sub-pathway: AMP from adenine
Step 1 of 1: Adenine phosphoribosyltransferase, gene apt, UniProt Q93AJ8, EC 2.4.2.7
  AMP + diphosphate = 5-phospho-alpha-D-ribose 1-diphosphate + adenine [RHEA:16609]
  Location: Cytoplasm
  Evidence for the pathway: by sequence model
